# COX1-MITRAC12-SURF1 complex

Organism: Homo sapiens
Source: CORUM
Cell line: HEK293 cells
Purification: coimmunoprecipitation; blue native page
Reference: PMID 23260140

Copurification of MITRAC12 with COX1 and SURF1 suggested a role in early steps of cytochrome c oxidase biogenesis. MITRAC12 is a cytochrome c oxidase assembly factor and required for efficient COX1 translation. Mitochondria from MITRAC12-depleted cells displayed reduced cytochrome c oxidase activity.

Subunits (3):
- COA3 (cytochrome c oxidase assembly factor 3): Cytochrome c oxidase assembly factor 3 homolog, mitochondrial
- MT-CO1 (mitochondrially encoded cytochrome c oxidase I): Cytochrome c oxidase subunit 1
- SURF1 (SURF1 cytochrome c oxidase assembly factor): Surfeit locus protein 1

Synonyms: COA3-SURF1-MT-CO1 complex
Functions: mitochondrion; mitochondrial inner membrane
